dexloxiglumide
organism not stated, Comparative Toxicogenomics Database, MeSH C103490

Interactions in context:
- dexloxiglumide binds to and results in decreased activity of CCKAR protein (PMID 17138722, 18303078, 19837920)
